EC 2.7.4.10, nucleoside-triphosphate---adenylate kinase (SABIO-RK enzyme)
Other names: nucleoside-triphosphate:AMP phosphotransferase; guanosine triphosphate-adenylate kinase; nucleoside triphosphate-adenosine monophosphate transphosphorylase; GTP:AMP phosphotransferase; isozyme 3 of adenylate kinase
Class: Transferases > Transferring phosphorous-containing groups > Phosphotransferases with a phosphate group as acceptor

Reactions measured:
- ATP + AMP <-> 2 ADP
- AMP + UTP <-> ADP + UDP
- AMP + NTP <-> ADP + NDP
- AMP + GTP <-> ADP + GDP
- ATP + dAMP <-> ADP + dADP